Organism: Shigella flexneri

Member: Lipopolysaccharide core heptose(II)-phosphate phosphatase, gene ais (SF2331), UniProt Q83QU0, EC 3.1.3.-
  Location: Periplasm
  Function: Catalyzes the dephosphorylation of heptose(II) of the outer membrane lipopolysaccharide core.
  Evidence for the pathway: by sequence model

Pathway: lipopolysaccharide metabolism (bacterial outer membrane biogenesis) in Shigella flexneri.
